Reaction: succinyl-CoA + an [apo BCAA dehydrogenase E2 protein] N6-dihydrolipoyl-L-lysine = a [2-oxoglutarate dehydrogenase E2 protein] N6-S-succinyldihydrolipoyl-L-lysine + CoA
Mass and charge balanced.

The same reaction in each source database:
- MetaCyc: succinyl-CoA + a [2-oxoglutarate dehydrogenase E2 protein] N6-dihydrolipoyl-L-lysine <= coenzyme A + a [2-oxoglutarate dehydrogenase E2 protein] N6-S-succinyldihydrolipoyl-L-lysine

Names: dihydrolipoyllysine-residue succinyltransferase
EC numbers: 2.3.1.61 (dihydrolipoyllysine-residue succinyltransferase)
Source identifiers: MetaCyc RXN0-1147
MetaNetX MNXR123108
